PPP2R5A: pathway-derived functional interactions
Reactome functional interaction network. Organism: Homo sapiens.

PPP2R5A acts on [activation, same complex, shared input] APC, AXIN1, CTNNB1.
PPP2R5A acts on [activation] GSK3A, MAX, MYC.
PPP2R5A acts on [catalysis] RAF1.
PPP2R5A acts on and is acted on by [activation, catalysis, same complex, shared input] GSK3B.
PPP2R5A is acted on by [activation] FZD5, LRP6, WNT3A.
PPP2R5A is acted on by [catalysis, same complex] CSNK1A1, CSNK1D, CSNK1E, CSNK1G2, CSNK1G3.
PPP2R5A is acted on by [catalysis] EIF2AK2.
PPP2R5A is functionally linked, without direction, to [same complex, shared input] APC2, BTRC, FBXW11, TBL1X, TBL1XR1, TBL1Y, TP63.
PPP2R5A is functionally linked, without direction, to [same complex] PIN1, PPP2CA.
PPP2R5A is inhibited by (-) [inhibition] AKT1, AKT2, AKT3, YWHAB, YWHAG, YWHAQ.